microRNA: hsa-miR-32-3p
Species: Homo sapiens
Database: DIANA-TarBase

Experimentally supported targets (177):
ABHD13, AFF4, AHNAK, ALDH1A3, ANLN, ANP32B, ANXA4, ANXA5, ASH1L, ATG9A, ATP6AP2, BBS10, BCAP29, BCAT1, BCL3, BLTP2, BMPR2, BPTF, C9orf78, CALCOCO2, CALM2, CAMSAP2, CAPRIN2, CARS1, CAST,
CCDC43, CCNG1, CCNH, CCT5, CD274, CEBPG, CEP70, CHD1, CHD4, CKAP2, CLEC2D, CNOT6, COL5A1, CRNKL1, CTNNA1, DCAF13, DCTN4, DLD, DNPH1, DUSP1, EDARADD, EIF3A, EIF3M, ENTPD7, ETS1,
FAABTP, FAM167A, FBXO11, FBXW11, FEZ2, FIGNL1, FNDC3A, FRK, FRS2, GAPVD1, GCA, GPD1L, GXYLT1, H3-3B, HADH, HAUS5, HEATR5A, HECTD1, HIF1A, HMGCS1, HNRNPD, HNRNPUL1, HSPA5, ICE2, IDH2,
IGF2, IL12RB2, KCTD9, KLF9, KLHL2, KRAS, LARP4, LATS2, LCOR, LDLR, LIN7C, MAP1B, MARCHF7, MED4, MORF4L1, MRFAP1, MSH6, MSMO1, MSN, MTRNR2L1, MTRNR2L8, NAP1L1, NFE2L2, NIN, NIPA2,
NUFIP2, OAS2, PACRGL, PAIP2, PARD3, PDZD8, PET117, PHIP, PIK3C2A, PIKFYVE, PPIG, PPM1D, PRPF40A, PRRC1, QKI, RAB22A, RASA2, RC3H2, RIPOR2, RORA, RPL15, RPLP2, RPS4Y1, RPS6KA3, RPS7,
SAFB2, SERP1, SGMS1, SIM1, SIPA1L3, SKIC8, SLAIN2, SLAMF1, SLC11A2, SLC5A3, SLK, SMAD3, SOD2, SPPL2A, SPTSSA, SRGN, STAMBPL1, STOM, STT3A, SYNJ2BP, SYT16, TANK, TATDN3, TINF2, TMC7,
TMEM33, TMEM64, TMF1, TOPORS, TPD52, UBE2B, UBE2E1, UBE2W, UBR4, UBXN7, UQCRFS1, USP3, USP4, USP9X, VPS26A, WASHC4, WDR59, YEATS2, YES1, YTHDC1, YTHDF1, YWHAG, ZFP14, ZHX1, ZNF621,
ZNF699, ZWILCH
